cd2ap (ZFIN:ZDB-GENE-030131-8078)
GO-CAM causal activity model. Organism: Danio rerio.

Annotated activities:
- cd2ap has no recorded molecular function [GO_REF:0000015]
- cd2ap acts causally upstream of or within glomerular filtration [PMID 25962121]
- cd2ap acts causally upstream of or within glomerulus development [PMID 17699558]
- cd2ap acts causally upstream of or within pronephric glomerulus development [PMID 27441654]
Other statements:
- cd2ap has no recorded location [GO_REF:0000015]